Organism: Homo sapiens
Source: miRTarBase
Content: experimentally tested microRNA to target interactions; genes are those of the organism named

Repressed targets with strong evidence (6):
- DIAPH2 (diaphanous related formin 2): Luciferase reporter assay, Western blotting, Immunofluorescence, qRT-PCR; PMID 32276641
- CCNA2 (cyclin A2): Luciferase reporter assay, Microarray, qRT-PCR, Western blot; PMID 23125021
- BUB1 (BUB1 mitotic checkpoint serine/threonine kinase): Luciferase reporter assay, Microarray, qRT-PCR, Western blot; PMID 23125021
- CCND1 (cyclin D1): Luciferase reporter assay, Western blotting, qRT-PCR, In situ hybridization (site GCUCUCCUCGCAGGUGUUCUGG); PMID 35236936
- BRMS1 (BRMS1 transcriptional repressor and anoikis regulator): Luciferase reporter assay, Western blotting; PMID 34096224
- PLK1 (polo like kinase 1): Luciferase reporter assay, Microarray, qRT-PCR, Western blot; PMID 23125021

Weak evidence from CLASH, PMID 23622248 (1):
AMMECR1

Weak evidence from HITS-CLIP, PMID 19536157 (6):
RPS24, NLRP10, RPL37, NOTCH2, HACD4, BTBD19

Weak evidence from HITS-CLIP, PMID 23313552 (4):
- NAP1L4 (nucleosome assembly protein 1 like 4)
- BRWD1 (bromodomain and WD repeat domain containing 1)
- SRSF2 (serine and arginine rich splicing factor 2)
- IGF1R (insulin like growth factor 1 receptor)

Weak evidence from HITS-CLIP, PMID 23824327 (18):
- IL17RA (interleukin 17 receptor A)
- ELAVL4 (ELAV like RNA binding protein 4)
- TCEANC2 (transcription elongation factor A N-terminal and central domain containing 2)
- MAGEB4 (MAGE family member B4)
- H2BC26 (H2B clustered histone 26)
- NOVA2 (NOVA alternative splicing regulator 2)
- RFX1 (regulatory factor X1)
- CFAP97D1 (CFAP97 domain containing 1)
- ZNF730 (zinc finger protein 730)
- CEP57L1 (centrosomal protein 57 like 1)
- FGD4 (FYVE, RhoGEF and PH domain containing 4)
- MELK (maternal embryonic leucine zipper kinase)
- WDFY2 (WD repeat and FYVE domain containing 2)
- TRAPPC6A (trafficking protein particle complex subunit 6A)
- LILRB2 (leukocyte immunoglobulin like receptor B2)
- B3GALT5 (beta-1,3-galactosyltransferase 5)
- SEMA4G (semaphorin 4G)
- SH3TC2 (SH3 domain and tetratricopeptide repeats 2)

Weak evidence from HITS-CLIP, PMID 27418678 (1):
- SEMA6D (semaphorin 6D)

Weak evidence from PAR-CLIP, PMID 20371350 (3):
LMNB1, TM9SF3, UBXN2B

Weak evidence from PAR-CLIP, PMID 21572407 (5):
- LUC7L (LUC7 like)
- MAF (MAF bZIP transcription factor)
- ABRACL (ABRA C-terminal like)
- EPHA7 (EPH receptor A7)
- ZBTB10 (zinc finger and BTB domain containing 10)

Weak evidence from PAR-CLIP, PMID 22012620 (9):
GPRIN2, SALL1, CYP2C19, YWHAE, PER1, C7orf33, EIF4H, PCSK1, ZBTB49

Weak evidence from PAR-CLIP, PMID 22100165 (2):
BTD, SGCD

Weak evidence from PAR-CLIP, PMID 22291592 (2):
DNAJC27, IKZF2

Weak evidence from PAR-CLIP, PMID 23446348 (5):
RAB11FIP1, RTF1, KBTBD8, DYNLT1, ARPP19

Weak evidence from PAR-CLIP, PMID 23592263 (11):
- ARMH3 (armadillo like helical domain containing 3)
- CLDN1 (claudin 1)
- EDEM1 (ER degradation enhancing alpha-mannosidase like protein 1)
- EIF5 (eukaryotic translation initiation factor 5)
- HAT1 (histone acetyltransferase 1)
- HLA-B (major histocompatibility complex, class I, B)
- INSIG1 (insulin induced gene 1)
- LYN (LYN proto-oncogene, Src family tyrosine kinase)
- MATR3 (matrin 3)
- NPEPPS (aminopeptidase puromycin sensitive)
- SUCO (SUN domain containing ossification factor)

Weak evidence from PAR-CLIP, PMID 26701625 (4):
GOLPH3L, LINC01556, POLE, PROSER2

Weak evidence from PAR-CLIP, PMID 27292025 (11):
- AGO2 (argonaute RISC catalytic component 2)
- CLSTN2 (calsyntenin 2)
- GDE1 (glycerophosphodiester phosphodiesterase 1)
- MARVELD3 (MARVEL domain containing 3)
- PAG1 (phosphoprotein membrane anchor with glycosphingolipid microdomains 1)
- PAK4 (p21 (RAC1) activated kinase 4)
- PRAMEF11 (PRAME family member 11)
- PRAMEF15 (PRAME family member 15)
- PRAMEF26 (PRAME family member 26)
- PRAMEF4 (PRAME family member 4)
- PRAMEF9 (PRAME family member 9)

microRNA: hsa-miR-10b-3p
